# Trimethobenzamide
KEGG drug group DG01671

[Class]
Gastrointestinal agent
DG01762  Antiemetic
DG01783  Benzamide type antiemetic

[Members]
D08643  Trimethobenzamide (INN)
D02733  Trimethobenzamide hydrochloride (USP)  <US>

[Comment]
ATC code: R06AA10
